Curated chemical-gene interactions, Comparative Toxicogenomics Database
Organism: Rattus norvegicus

Effects on cell and tissue processes:
- [Okadaic Acid results in increased response to xenobiotic stimulus] which results in increased abundance of the compound, in Feces (PMID 35037095)
- [[Okadaic Acid results in increased response to xenobiotic stimulus] which results in increased abundance of Okadaic Acid metabolite] which results in increased abundance of the compound, in Feces (PMID 35037095)

Compound: dinophysistoxin 2 (MeSH C076221)
